Organism: Homo sapiens
Source: OmniPath, locational category of intercellular communication

Members (274):
1. , ALG1, ALG11, ALG2, ALPG, ALPI, ALPL, AQP1, AQP10, AQP12A, AQP12B, AQP2, AQP3, AQP4, AQP5, AQP6, AQP7, AQP7B, AQP9, ARL8A, ARL8B, ATAD3B, ATG9A, ATG9B, ATP13A2, ATP13A3, ATP13A4, AUP1, BST1, BST2, CA4, CACNA1C, CACNA1S, CATSPER1, CATSPER2, CATSPER3, CATSPER4, CAV1, CAV2, CAV3, CD160, CD52, CD55, CD59, CEACAM5, CEACAM6, CEACAM7, CEACAM8, CLCN1, CLCN2
2. CLCN3, CLCN4, CLCN5, CLCN6, CLCN7, CLCNKB, CNNM2, CNNM4, CNTN2, CPM, CPT2, CYBA, DPEP1, DPEP2, DPEP3, DPY19L3, ETFDH, FAAH, FOLR1, FOLR2, GBP5, GJA3, GJA8, GJB2, GJB4, GP2, GPAM, GPC1, GPC2, GPC4, GPC6, GRIA1, GRIA2, GRIA3, GRIA4, GRIN1, GRIN2A, GRIN2B, GRIN2C, GRIN2D, GRIN3A, GRIN3B, HADHB, HCN1, HCN2, HCN3, HCN4, HHAT, IFITM1, IFITM2
3. IFITM3, ITLN1, IZUMO1R, KCNA1, KCNA2, KCNA4, KCNA5, KCNA6, KCNB1, KCNB2, KCND1, KCND2, KCND3, KCNF1, KCNG1, KCNG2, KCNG3, KCNG4, KCNH1, KCNH2, KCNH3, KCNH4, KCNH5, KCNH6, KCNH7, KCNH8, KCNJ1, KCNJ10, KCNJ11, KCNJ12, KCNJ13, KCNJ14, KCNJ15, KCNJ16, KCNJ18, KCNJ2, KCNJ3, KCNJ4, KCNJ5, KCNJ6, KCNJ8, KCNJ9, KCNK1, KCNK10, KCNK12, KCNK13, KCNK15, KCNK16, KCNK17, KCNK18
4. KCNK2, KCNK3, KCNK4, KCNK5, KCNK6, KCNK7, KCNK9, KCNMA1, KCNN1, KCNN2, KCNN3, KCNN4, KCNQ1, KCNQ2, KCNQ3, KCNQ4, KCNQ5, KCNS1, KCNS2, KCNS3, KCNT1, KCNT2, KCNU1, KCNV2, LSAMP, LY6G6D, LYPD3, MCOLN1, MCOLN2, MCOLN3, MIA2, MIA3, MIP, MSLN, NAA60, NALCN, NCAM1, NEGR1, NPHS2, NT5E, NTM, NTNG2, OPA1, OPCML, PEMT, PKD2, PKD2L1, PPP1R15A, PRNP, PRRT1
5. PRRT2, PSEN2, PSENEN, RTN3, RYR1, RYR2, RYR3, SAYSD1, SCN10A, SCN11A, SCN1A, SCN2A, SCN3A, SCN4A, SCN5A, SCN7A, SCN8A, SCN9A, SLC13A3, SLC1A1, SLC1A2, SLC1A3, SLC1A5, SLC1A6, SLC23A1, SLC23A2, SLC26A5, SLC26A9, SLC28A3, SLC4A1, SLC4A4, SLC7A11, SLC9A4, SMPD3, SPAST, SQLE, STOM, STRA6, SYNDIG1, TAFAZZIN, TEX101, TFPI, TLCD1, TMBIM4, TMBIM6, TMCO1, TMEM233, TMEM67, TPCN1, TPCN2
6. TRARG1, TRPA1, TRPC1, TRPC4, TRPC5, TRPM2, TRPM4, TRPM5, TRPM6, TRPM7, TRPM8, TRPV1, TRPV2, TRPV3, TRPV4, TRPV5, TRPV6, UBXN4, ULBP1, ULBP3, UMOD, VNN1, XPR1, ZFYVE27

Category: peripheral